Tetrahydrofolate interconversion in Encephalitozoon cuniculi (strain GB-M1) (Microsporidian parasite)

Class: One-carbon metabolism

Member: Serine hydroxymethyltransferase, cytosolic, gene SHMT-1 (ECU01_0190), UniProt O62585, EC 2.1.2.1
  (6R)-5,10-methylene-5,6,7,8-tetrahydrofolate + glycine + H2O = (6S)-5,6,7,8-tetrahydrofolate + L-serine [RHEA:15481]
  Cofactors: pyridoxal 5'-phosphate
  Location: Cytoplasm
  Function: Interconversion of serine and glycine.
  Evidence for the pathway: by similarity
